CMP-3-deoxy-D-manno-octulosonate biosynthesis in Pseudomonas syringae pv. syringae (strain B728a)

Class: Nucleotide-sugar biosynthesis

Sub-pathway: CMP-3-deoxy-D-manno-octulosonate from 3-deoxy-D-manno-octulosonate and CTP
Step 1 of 1: 3-deoxy-manno-octulosonate cytidylyltransferase, gene kdsB (Psyr_1636), UniProt Q4ZVY8, EC 2.7.7.38
  3-deoxy-alpha-D-manno-oct-2-ulosonate + CTP = CMP-3-deoxy-beta-D-manno-octulosonate + diphosphate [RHEA:23448]
  Location: Cytoplasm
  Function: Activates KDO (a required 8-carbon sugar) for incorporation into bacterial lipopolysaccharide in Gram-negative bacteria.
  Evidence for the pathway: by sequence model
